Ppp1r18 mouse PMID:35766979
Organism: Mus musculus
Type: Gene Ontology causal activity model
Gene products: Ppp1r18

Activities:
1. activity of Ppp1r18 [mutant phenotype: PMID 35766979]
   is causally upstream of or within protein dephosphorylation [mutant phenotype: PMID 35766979]
2. activity of Ppp1r18 [mutant phenotype: PMID 35766979]
   is causally upstream of or within integrin activation [mutant phenotype: PMID 35766979]
3. activity of Ppp1r18 [mutant phenotype: PMID 35766979]
   is causally upstream of or within lymphocyte homeostasis [mutant phenotype: PMID 35766979]
4. activity of Ppp1r18 [mutant phenotype: PMID 35766979]
   is causally upstream of or within hematopoietic or lymphoid organ development [mutant phenotype: PMID 35766979]
5. activity of Ppp1r18 [mutant phenotype: PMID 35766979]
   is causally upstream of or within protein-containing complex assembly [mutant phenotype: PMID 35766979]
6. protein-containing complex binding, enabled by Ppp1r18 [direct assay: PMID 35766979]
   Mig-10/RIAM/Lamellipodin (MRL protein)–integrin–talin (MIT) complex